Curated chemical-gene interactions, Comparative Toxicogenomics Database
Organism: Mesocricetus auratus

Interactions in context:
- the compound promotes the reaction [Glucose results in increased secretion of INS protein] (PMID 22664483)
- triphenyltin chloride promotes the reaction [the compound promotes the reaction [Glucose results in increased secretion of INS protein]] (PMID 22664483)

Compound: Potassium (MeSH D011188)
